Acetylcysteine
Anguilla anguilla, Comparative Toxicogenomics Database, MeSH D000111

Interactions in context:
- Acetylcysteine inhibits the reaction [Dichlorvos results in decreased activity of ACHE protein] (PMID 13677510)
- Acetylcysteine inhibits the reaction [Dichlorvos results in decreased activity of GCLC protein] (PMID 14568351)
- Acetylcysteine inhibits the reaction [Dichlorvos results in decreased activity of GSR protein] (PMID 13677510)
- Acetylcysteine inhibits the reaction [Dichlorvos results in decreased expression of GSR protein] (PMID 14568351)
